Pathway figure: Synthetic pathway and regulation model of volatile substances in D
Paper: TPS-mediated transcription reprogramming during the robust aroma formation in Daphne odora flowers. Kai Zhao, et al. BMC Plant Biol. 2026;26(NA). PMC13231667, F7

Caption: Synthetic pathway and regulation model of volatile substances in D. odora flowers
